magi2a (ZFIN:ZDB-GENE-050810-4)
GO-CAM causal activity model. Organism: Danio rerio.

Annotated activities:
- magi2a acts causally upstream of or within pronephric glomerulus development [mutant phenotype: PMID 25556170]